MNXR179160: Probable 1-acyl-sn-glycerol-3-phosphate acyltransferase

Reaction: 12dag3p_BS (MNXM468358) + CoA (MNXM727276) = Acyl-sn-glycerol 3-phosphate (MNXM728517) + Acyl-CoA (MNXM729261)
Not balanced or not checked.
Compounds:
- 12dag3p_BS (MNXM468358; seedM:cpd29683)
- CoA (MNXM727276; chebi:57287), C21H32N7O16P3S, charge -4, SMILES CC(C)(COP(=O)([O-])OP(=O)([O-])OC[C@H]1O[C@@H](N2C=NC3=C2N=CN=C3N)[C@H](O)[C@@H]1OP(=O)([O-])[O-])[C@@H](O)C(=O)NCCC(=O)NCCS
- Acyl-sn-glycerol 3-phosphate (MNXM728517; seedM:cpd19029)
- Acyl-CoA (MNXM729261; seedM:cpd11611), C22H31N7O17P3S*, charge -4, SMILES [*]C(=O)SCCNC(=O)CCNC(=O)[C@H](O)C(C)(C)COP(=O)([O-])OP(=O)([O-])OC[C@H]1O[C@@H](N2C=NC3=C(N)N=CN=C32)[C@H](O)[C@@H]1OP(=O)([O-])[O-]

The same reaction in each source database:
- ModelSEED rxn30196 (Probable 1-acyl-sn-glycerol-3-phosphate acyltransferase; SLC1): Acyl-CoA + Acyl-sn-glycerol 3-phosphate = CoA + 12dag3p_BS
